Retinol (cpd00365) in ModelSEED biochemistry

formula C20H30O, charge 0, mass 286.0; SMILES CC1=C(/C=C/C(C)=C/C=C/C(C)=C/CO)C(C)(C)CCC1; InChIKey FPIPGXGPPPQFEQ-OVSJKPMPSA-N

Synonyms: (2E,4E,6E,8E)-3,7-dimethyl-9-(2,6,6-trimethylcyclohex-1-en-1-yl)nona-2,4,6,8-tetraen-1-ol; (all-E)-3,7-dimethyl-9-(2,6,6-trimethyl-1-cyclohexen-1-yl)-2,4,6,8-nonatetraen-1-ol; all-trans-retinol; Alphalin; Aquasol A; Chocola A; Retinol-(cellular-retinol-binding-protein); Vitamin A

KEGG C00473, C17276; MetaCyc CPD-13524; ChEBI 17336; BiGG retinol

Formed in:
- H2O + Retinol palmitate <=> H+ + Palmitate + Retinol (rxn01702, EC 3.1.1.-, 3.1.1.1)
- 13,14-Dihydroretinol + A <=> Retinol + AH2 (rxn07195, EC 1.3.99.23)
- 13,14-Dihydroretinol + Acceptor <=> Retinol + Donor-H2 (rxn17236, EC 1.3.99.23)
- H2O + All-trans-Retinyl-Esters <=> H+ + Retinol + Long-Chain-Fatty-Acids (rxn23012, EC 3.1.1.1)
- H2O + Dietary-retinyl-esters <=> H+ + Retinol + Long-Chain-Fatty-Acids (rxn23016, EC 3.1.1.3)
- Retinol [inside] <=> Retinol [outside] (rxn33167)
- H2O + All-trans-Retinyl-Esters <=> Retinol + Fatty-Acids (rxn41148)
- H2O + Dietary-retinyl-esters <=> Retinol + Fatty-Acids (rxn43857)
- 13,14-Dihydroretinol + Sulfur-Acceptors <=> 2 H+ + Retinol + Donor-H2 (rxn49263)
- H2O + Retinyl ester <=> Carboxylic acid + Retinol (rxn50831)
- Sulfur-Acceptors + all-trans-7,8-dihydroretinol <=> 2 H+ + Retinol + Donor-H2 (rxn54345)
Consumed in:
- NAD + Retinol <=> NADH + H+ + Retinal (rxn01530, EC 1.1.1.1, 1.1.1.105)
- Palmitoyl-CoA + Retinol => CoA + Retinol palmitate (rxn01701, EC 2.3.1.76)
- Retinol <=> 11-cis-Retinol (rxn01703, EC 5.2.1.7)
- Retinol + Acyl-CoA <=> CoA + Retinyl ester (rxn06160, EC 2.3.1.76)
- NADP + Retinol <=> NADPH + H+ + Retinal (rxn11890, EC 1.1.1.-, 1.1.1.300)
- Retinol + Lecithin <=> 3-Lysolecithin + Retinyl ester (rxn11897, EC 2.3.1.135)
- Retinol + ACYL-COA <=> CoA + All-trans-Retinyl-Esters (rxn20775, EC 2.3.1.76)
- Retinol + Cellular-Retinol-Binding-Proteins <=> CRPB-all-trans-Retinol (rxn22990)
- Retinol + Retinol-Binding-Proteins <=> RPB-Retinol (rxn22991)
- Acetyl-CoA + Retinol <=> CoA + all-trans-Retinyl acetate (rxn35463)
- NADPH + H+ + Retinol => NADP + 13,14-Dihydroretinol (rxn35464)
- Retinol + Lecithin <=> 3-Lysolecithin + Retinyl-ester-(cellular-retinol-binding-protein) (rxn39469)
- O2 + 2 H+ + Retinol + 2 Reduced-adrenal-ferredoxins <=> 2 H2O + 2 Oxidized-adrenal-ferredoxins + all-trans-3,4-didehydroretinol (rxn40859, EC 1.14.19.53)
- Retinol + an acyl-CoA <=> CoA + Retinyl ester (rxn48686)
- Retinol + Glycerol trioleate <=> all-trans-retinyl 9Z-octadecenoate + di-(9Z)-octadecenoylglycerol (rxn51102)
- O2 + Retinol + reduced [NADPH--hemoprotein reductase] <=> 2 H2O + H+ + Retinal + oxidized [NADPH--hemoprotein reductase] (rxn51483)
- Retinol + 1,2-dihexadecanoyl-sn-glycero-3-phosphocholine <=> Retinol palmitate + hexadecanoyl-sn-glycero-3-phosphocholine (rxn51822)
- Retinol + a triacyl-sn-glycerol <=> Retinyl ester + Diacylglycerides (rxn51959)
- O2 + 2 H+ + Retinol + 2 Reduced adrenodoxin <=> 2 H2O + 2 Oxidized adrenodoxin + all-trans-3,4-didehydroretinol (rxn52930)
- O2 + 2 H+ + Retinol + 2 Reduced adrenodoxin <=> H2O + 2 Oxidized adrenodoxin + all-trans-4-hydroxyretinol (rxn52932)
- Retinol + Myristoyl-CoA <=> CoA + all-trans-retinyl tetradecanoate (rxn53862)
- Retinol <=> 9-cis-Retinol (rxn53875)
- Retinol <=> 13-cis-Retinol (rxn53876)
- O2 + 2 H+ + Retinol + 2 Reduced adrenodoxin <=> H2O + 2 Oxidized adrenodoxin + all-trans-3-hydroxyretinol (rxn55882)
- O2 + Retinol + Reduced flavin <=> 2 H2O + H+ + Retinal + Flavin (rxn58936)